holo-[compactin nonaketide synthase] (cpd42803) in ModelSEED biochemistry

Formed in:
- H2O + dihydro-ML-236C-[compactin nonaketide synthase] <=> H+ + dihydro-ML-236C carboxylate + holo-[compactin nonaketide synthase] (rxn54325)
Consumed in:
- 11 NADPH + 20 H+ + 9 Malonyl-CoA + holo-[compactin nonaketide synthase] <=> 6 H2O + 11 NADP + 9 CoA + 9 CO2 + dihydro-ML-236C-[compactin nonaketide synthase] (rxn54324)